UMP biosynthesis I

Source: MetaCyc pathway diagram

Identifier: PWY-5686

Processes:
1. hydrogencarbonate + H2O + gln + 2 ATP => glu + 2 ADP + carbamoyl phosphate + phosphate + 2 H+
   catalysed by: YJL130C (inhibited by UTP); CAD protein; carbamoyl-phosphate synthetase A (CarB, CarA) (needs or is activated by Mg2+, K+) (inhibited by tetramethylammonium, triethanolamine, arg, tetraethylammonium, Li+, tris); arginine-specific carbamoyl phosphate synthase (YOR303W, YJR109C); carbamoyl phosphate synthetase (CarA, CarB) (needs or is activated by K+, ammonium, Mg2+, L-ornithine, IMP) (inhibited by cyanate, 6-diazo-5-oxonorleucine, L-2-amino-4-oxo-5-chloropentanoate, UMP, L-azaserine, 6-diazo-5-oxo-norvaline, acivicin); carbamoyl-phosphate synthetase P (pyrimidine-specific carbamoyl-phosphate synthetase (large subunit), pyrimidine-specific carbamoyl-phosphate synthetase (small subunit, glutaminase subunit))
2. asp + carbamoyl phosphate <=> N-carbamoyl-L-aspartate + phosphate + H+
   catalysed by: aspartate carbamoyltransferase (PyrI, PyrB) (needs or is activated by ATP [aspartate carbamoyltransferase complex]) (inhibited by succinate [aspartate carbamoyltransferase complex], CTP [aspartate carbamoyltransferase complex], N-(phosphonacetyl)-L-aspartate [aspartate carbamoyltransferase complex]); PyrBI; aspartate carbamoyltransferase; PyrB; CAD protein; YJL130C (needs or is activated by UTP)
3. H+ + N-carbamoyl-L-aspartate <=> (S)-dihydroorotate + H2O
   catalysed by: PyrC; CAD protein; YLR420W
4. (S)-dihydroorotate + an electron-transfer quinone [plasma membrane] => orotate + an electron-transfer quinol [plasma membrane]
   catalysed by: PyrD (needs or is activated by FMN) (inhibited by orotate); dihydroorotate dehydrogenase
5. orotate + PRPP <=> diphosphate + orotidine 5'-phosphate
   catalysed by: YML106W; PyrE; YMR271C; AT3G54470
6. orotidine 5'-phosphate + H+ => UMP + CO2
   catalysed by: PyrF (inhibited by 6-phosphonouridine 5'-monophosphate); YEL021W (inhibited by 1-(5'-phospho-β-D-ribofuranosyl)barbiturate); AT3G54470; PyrF
